A biochemical reaction

## Equation
(3Z)-Phycoerythrobilin + 2 Oxidized ferredoxin <=> Biliverdin + 2 Reduced ferredoxin

## Compounds
- Reduced ferredoxin (C00138)
- Oxidized ferredoxin (C00139)
- Biliverdin (C00500, C33H34N4O6)
- (3Z)-Phycoerythrobilin (C05912, C33H38N4O6)

## Substrate-product pairs
- Biliverdin / (3Z)-Phycoerythrobilin (RC02553)

## Pathways
- Porphyrin metabolism (map00860)
- Biosynthesis of secondary metabolites (map01110)

Name of this reaction: (3Z)-phycoerythrobilin:ferredoxin oxidoreductase (from biliverdin IXalpha)
KEGG reaction R09491

## Enzymes
- phycoerythrobilin synthase (EC 1.3.7.6)

## Orthologs
- Prochlorococcus phage phycoerythrobilin synthase (pebS, K21796)

## Comment
- multi-step reaction (see R05818+R05819)

## Cross-references
- RHEA: 25362
